quercitrin
Oryctolagus cuniculus, Comparative Toxicogenomics Database, MeSH C012526

Quercitrin results in decreased activity of protein:
- DHRS11 (PMID 30926317)
